Gluconeogenesis in Synechococcus elongatus (strain ATCC 33912 / PCC 7942 / FACHB-805) (Anacystis nidulans R2)

Class: Carbohydrate biosynthesis

Member: Glucose-6-phosphate isomerase, gene pgi (Synpcc7942_2029), UniProt Q31LL0, EC 5.3.1.9
  alpha-D-glucose 6-phosphate = beta-D-fructose 6-phosphate [RHEA:11816]
  Location: Cytoplasm
  Function: Catalyzes the reversible isomerization of glucose-6-phosphate to fructose-6-phosphate.
  Evidence for the pathway: by sequence model
